angpt2b (ZFIN:ZDB-GENE-010817-2)
Organism: Danio rerio
Type: Gene Ontology causal activity model

Annotated activities:
- angpt2b acts causally upstream of or within blood vessel development [genetic interaction: PMID 20156556]
- angpt2b acts causally upstream of or within vasculature development [mutant phenotype: PMID 25147335]